# NadQ regulon

Organism: Rhizobium etli CFN 42
Source: RegPrecise 3
Regulator type: Transcription factor
Regulation mode: repressor
Size: 3 genes in 1 operons
Method: comparative genomics reconstruction; positions are relative to the first gene's start codon

Regulated operons:
Operon nadA-nadB-nadC
  Sites: ATATGCTCATAGCGAGAATAT at -68 (score 5.6); ATATGCTCAAATCGAGCATAA at -34 (score 6.3)
  nadA (RHE_PE00441): Quinolinate synthetase (EC 4.1.99.-)
  nadB (RHE_PE00440): L-aspartate oxidase (EC 1.4.3.16)
  nadC (RHE_PE00439): Quinolinate phosphoribosyltransferase [decarboxylating] (EC 2.4.2.19)

Biological process: NAD biosynthesis
Regulator family: NadQ
Regulator locus tag: RHE_PE00442
Regulog: NadQ - Rhizobiales
